Organism: Homo sapiens

Complexes listed under this subunit:
[this subunit] x3 [PDB; PDB:5ebe, PDB:5ebb]

Subunit: SMPDL3A